A KEGG ortholog group

[Functional classification]
- KEGG Orthology (KO) > Not Included in Pathway or Brite > Unclassified: metabolism > Amino acid metabolism

This ortholog is murein peptide amidase A.
KEGG ortholog K14054
Symbol: mpaA

[Genes in model organisms]
- Escherichia coli K-12 MG1655: mpaA

[Cross-references]
- COG: COG2866
- GO: 0061473

[References]
- Uehara T and Park JT. Identification of MpaA, an amidase in Escherichia coli that hydrolyzes the gamma-D-glutamyl-meso-diaminopimelate bond in murein peptides. J Bacteriol 185:679-82 (2003) doi:10.1128/jb.185.2.679-682.2003
